Participants:
- 5-methylorsellinate: CHEBI:146172; formula C9H9O4, charge -1; SMILES Cc1c(O)cc(O)c(C(=O)[O-])c1C
- NADPH [NADPH(4−)]: CHEBI:57783; formula C21H26N7O17P3, charge -4; SMILES NC(=O)C1=CN([C@@H]2O[C@H](COP(=O)([O-])OP(=O)([O-])OC[C@H]3O[C@@H](n4cnc5c(N)ncnc54)[C@H](OP(=O)([O-])[O-])[C@@H]3O)[C@@H](O)[C@H]2O)C=CC1
- ATP [ATP(4−)]: CHEBI:30616; formula C10H12N5O13P3, charge -4; SMILES Nc1ncnc2c1ncn2[C@@H]1O[C@H](COP(=O)([O-])OP(=O)([O-])OP(=O)([O-])[O-])[C@@H](O)[C@H]1O
- H(+) [hydron]: CHEBI:15378; formula H, charge 1; SMILES [H+]
- 2,4-dihydroxy 5,6-dimethylbenzaldehyde [2,4-dihydroxy-5,6-dimethylbenzaldehyde]: CHEBI:146173; formula C9H10O3, charge 0; SMILES Cc1c(O)cc(O)c(C=O)c1C
- AMP [adenosine 5'-monophosphate(2−)]: CHEBI:456215; formula C10H12N5O7P, charge -2; SMILES Nc1ncnc2c1ncn2[C@@H]1O[C@H](COP(=O)([O-])[O-])[C@@H](O)[C@H]1O
- diphosphate [diphosphate(3−)]: CHEBI:33019; formula HO7P2, charge -3; SMILES O=P([O-])([O-])OP(=O)([O-])O
- NADP(+) [NADP(3−)]: CHEBI:58349; formula C21H25N7O17P3, charge -3; SMILES NC(=O)c1ccc[n+]([C@@H]2O[C@H](COP(=O)([O-])OP(=O)([O-])OC[C@H]3O[C@@H](n4cnc5c(N)ncnc54)[C@H](OP(=O)([O-])[O-])[C@@H]3O)[C@@H](O)[C@H]2O)c1
Reaction SMILES (left to right): CC1=C(O)C=C(O)C(C(=O)[O-])=C1C.NC1=NC=NC2=C1N=CN2[C@@H]1O[C@H](COP(=O)([O-])OP(=O)([O-])OP(=O)([O-])[O-])[C@@H](O)[C@H]1O.NC(=O)C1=CN([C@@H]2O[C@H](COP(=O)([O-])OP(=O)([O-])OC[C@H]3O[C@@H](N4C=NC5=C4N=CN=C5N)[C@H](OP(=O)([O-])[O-])[C@@H]3O)[C@@H](O)[C@H]2O)C=CC1.[H+]>>[H]C(=O)C1=C(C)C(C)=C(O)C=C1O.NC1=NC=NC2=C1N=CN2[C@@H]1O[C@H](COP(=O)([O-])[O-])[C@@H](O)[C@H]1O.O=P([O-])([O-])OP(=O)([O-])O.NC(=O)C1=CC=C[N+]([C@@H]2O[C@H](COP(=O)([O-])OP(=O)([O-])OC[C@H]3O[C@@H](N4C=NC5=C4N=CN=C5N)[C@H](OP(=O)([O-])[O-])[C@@H]3O)[C@@H](O)[C@H]2O)=C1
Status: approved, chemically balanced.

Enzymes curated in Swiss-Prot (1 proteins, 1 organisms):
- Aspergillus terreus (strain NIH 2624 / FGSC A1156): ATEG_03630, Adenylate-forming reductase (Q0CRQ4; physiological direction left-to-right; experimental; PMID:24412543, PMID:31908094)

Literature: PMID:24412543

These participants make up RHEA:63060: 5-methylorsellinate + NADPH + ATP + H(+) = 2,4-dihydroxy 5,6-dimethylbenzaldehyde + AMP + diphosphate + NADP(+)
Gene Ontology function: GO:0016760 cellulose synthase (UDP-forming) activity
Specific form of: [(1->4)-beta-D-glucosyl](n) + UDP-alpha-D-glucose = [(1->4)-beta-D-glucosyl](n+1) + UDP + H(+) (RHEA:19929)
